Analysis of differential metabolic pathways in AOF and LCA
Optimizing the Bioprocesses of Bacteriocin Production in Lacticaseibacillus paracasei HD1.7 by the “Acetate Switch”: Novel Insights into the Labor Division Between Energy Metabolism, Quorum Sensing, and Acetate. Weige Yao, et al. Foods. 2025 Aug;14(15). PMC12346395, F6

Analysis of differential metabolic pathways in AOF and LCA. (A) QS and two-component system; (B) The other metabolic pathway. Solid arrows represent a direct reaction from the previous substance to the next, dotted arrows indicate that the reaction requires a complex process. Created with BioRender.com

Candidate Homo sapiens genes, from OCR of the figure and alias matching: MSD, DLAT, FAP
